fa6 (cpd11440) in ModelSEED biochemistry

formula C16H31O2, charge -1, mass 255.0

Synonyms: Fatty acid (iso-C16:0)

BiGG fa6

Formed in:
- 12 NADPH + 17 H+ + 6 Malonyl-CoA + Isobutyryl-CoA <=> 5 H2O + 12 NADP + 7 CoA + 6 CO2 + fa6 (rxn05280)
- H2O + Phosphatidylethanolamine <=> 0.065 Palmitate + 0.01 ocdca + 0.06 fa1 + 0.065 fa11 + 0.165 fa3 + 0.075 fa6 + 0.19 hexadecenoate + 0.125 octadecenoate + acyl-glycerophosphoethanolamine + 0.035 Iso-C13:0 + 0.015 heptadecanoate (n-C17:0) + 0.125 heptadecenoate (n-C17:1) + 0.06 pentadecenoate (n-C15:1) + 0.01 pentadecanoate (n-C15:0) (rxn13738)
- H2O + Phosphatidylglycerol <=> 0.065 Palmitate + 0.01 ocdca + 0.06 fa1 + 0.065 fa11 + 0.165 fa3 + 0.075 fa6 + 0.19 hexadecenoate + 0.125 octadecenoate + acyl-glycerophosphoglycerol + 0.035 Iso-C13:0 + 0.015 heptadecanoate (n-C17:0) + 0.125 heptadecenoate (n-C17:1) + 0.06 pentadecenoate (n-C15:1) + 0.01 pentadecanoate (n-C15:0) (rxn13739)
Consumed in:
- ATP + CoA + H+ + fa6 <=> PPi + AMP + fa6coa (rxn05250, EC 6.2.1.3)
- ATP + CoA + H+ + fa6 <=> PPi + AMP + Iso-C16:0 CoA (rxn10407, EC 6.2.1.3)
- Glycerol-3-phosphate + 0.024 Palmitate + 0.116 ocdca + 0.004 Myristic acid + 0.013 fa1 + 0.15 fa11 + 0.35 fa12 + 0.169 fa3 + 0.792 fa4 + 0.033 fa6 + 0.186 Fatty Acid (Anteiso-C19:0) + 0.063 Fatty Acid (C20:0) <=> 0.02 phosphatidate (Saureus) (rxn10872)
- 10.1 Palmitate + 7.7 fa11 + 18.1 fa12 + 19.3 fa3 + 32.7 fa4 + 4.7 fa6 <=> SA Free Fatty Acids (rxn10882)
- ATP + fa6 + ACP <=> PPi + AMP + Iso-C16:0 ACP (rxn13652)